Reaction: Extracellular lipopolysaccharide group O:13 with a very long O antigen polysaccharide + undecaprenyl diphosphate = Periplasmic O antigen group O:13 polysaccharide with a very long chain length (100 repeat units) + Core oligosaccharide lipid A
Not balanced or not checked.
Compounds:
- Extracellular lipopolysaccharide group O:13 with a very long O antigen polysaccharide (MNXM1092083; biggM:LPS13_VL)
- undecaprenyl diphosphate (MNXM1364680; chebi:53042), C55H92O7P2, charge 0, SMILES CC(C)=CCCC(C)=CCCC(C)=CCCC(C)=CCCC(C)=CCCC(C)=CCCC(C)=CCCC(C)=CCCC(C)=CCCC(C)=CCCC(C)=CCOP(=O)(O)OP(=O)(O)O
- Periplasmic O antigen group O:13 polysaccharide with a very long chain length (100 repeat units) (MNXM1092291; biggM:OA13_VL)
- Core oligosaccharide lipid A (MNXM47647; biggM:colipa), C176H307N2O100P4, charge -7, SMILES CCCCCCCCCCCCCC(=O)OC(CCCCCCCCCCC)CC(=O)OC1C(NC(=O)CC(CCCCCCCCCCC)OC(=O)CCCCCCCCCCC)C(OCC2OC(OP(=O)([O-])O)C(NC(=O)CC(O)CCCCCCCCCCC)C(OC(=O)CC(O)CCCCCCCCCCC)C2O)OC(COC2(C(=O)[O-])CC(OC3(C(=O)[O-])CC(OC4(C(=O)[O-])CC(O)C(O)C(C(O)CO)O4)C(OC4OC(C)C(O)C(O)C4O)C(C(O)CO)O3)C(OC3OC(C(O)CO)C(OP(=O)([O-])O)C(OC4OC(C(O)COC5OC(C(O)CO)C(O)C(O)C5O)C(OP(=O)([O-])O)C(OC5OC(COC6OC(CO)C(O)C(O)C6O)C(O)C(OC6OC(CO)C(O)C(O)C6OC6OC(COC7OC(C(O)CO)C(O)C(O)C7O)C(O)C(O)C6O)C5O)C4O)C3O)C(C(O)CO)O2)C1OP(=O)([O-])O

The same reaction in each source database:
- BiGG: H+ + Undecaprenyl diphosphate + Extracellular lipopolysaccharide group O:13 with a very long O antigen polysaccharide = Core oligosaccharide lipid A + Periplasmic O antigen group O:13 polysaccharide with a very long chain length (100 repeat units)

Names: Very long O-antigen consisting of 100 repeat units group O:13 to lipopolysaccharide ligase

Source identifiers: BiGG OA13LVL
MetaNetX MNXR159838
